A KEGG ortholog group

## Functional classification
  KEGG Orthology (KO) > Brite Hierarchies > Protein families: signaling and cellular processes > Prokaryotic defense system
  Prokaryotic defense system > DNA phosphothiolation system > Sulfur modification proteins

The ortholog described above: DNA sulfur modification protein DndD
KEGG ortholog K19171
Symbol: dndD

## Cross-references
  COG: COG0419 COG4694

## References
  Xu T et al. DNA phosphorothioation in Streptomyces lividans: mutational analysis of the dnd locus. BMC Microbiol 9:41 (2009) doi:10.1186/1471-2180-9-41
